CircRNA: the potential biomarkers and therapeutic targets in oral squamous cell carcinoma (OSCC)
CircRNA: the potential biomarkers and therapeutic targets in oral squamous cell carcinoma (OSCC). Jun-Lin Lv, et al. Front Oncol. 2025;15(NA). PMC12176845, F3

Diagrammatic illustration of how circRNAs regulate the TGFβ-SMADs signaling pathway in the mediation of OSCC

Automatic matches of the figure's words to Homo sapiens gene names (unchecked): LTBP2, MIR558, SMAD2, SMAD3, TRAF6, SMAD4
